TMED10 (Homo sapiens): relations recorded in Comparative Toxicogenomics Database
Pathway Commons computed the links between genes from records about chemicals. Many just mean that two genes share a chemical or a treatment in the cited papers.

TMED10 has its expression controlled by INS [PMID 28628672].
TMED10 is affected by 3-isobutyl-1-methyl-7H-xanthine [PMID 28628672]; 4,4'-sulfonyldiphenol [PMID 28628672, 34186270]; Bisphenol B [PMID 34186270]; N(alpha)-methyl-L-tryptophan [PMID 31054353]; aristolochic acid A [PMID 33212167]; benzo[a]pyrene [PMID 30157460]; benzo[e]pyrene [PMID 30157460]; bisphenol A [PMID 28628672, 32145629, 34186270, 37567409]; bisphenol F [PMID 28628672, 34186270]; butanal [PMID 26079696]; cannabidiol [PMID 28025562]; clozapine [PMID 34122009]; copper(II) sulfate [PMID 19549813]; cyclosporin A [PMID 20106945, 27989131]; dexamethasone [PMID 28628672]; disodium selenite [PMID 18175754]; diuron [PMID 35967413]; formaldehyde [PMID 23649840]; genistein [PMID 26865667]; indometacin [PMID 28628672]; ivermectin [PMID 32959892]; menadione [PMID 20044591]; methapyrilene [PMID 30157460]; methyl methanesulfonate [PMID 23649840]; ribonucleotide.
TMED10 is affected by rotenone [PMID 33512557]; sarin [PMID 19522546]; sodium arsenite [PMID 28595984]; temozolomide [PMID 31758290]; thapsigargin [PMID 22378314]; tunicamycin [PMID 22378314, 29453283]; valproic acid [PMID 23179753, 25979313, 27188386, 29154799].